A compound

[Properties]
* Formula: C5H10O5
* Exact mass: 150.0528
* Mol weight: 150.13

[Reactions]
* this compound + NADP+ <=> L-Xylono-1,4-lactone + NADPH + H+ (R03586, EC 1.1.1.113)

[Classification]
* Compounds with biological roles > Carbohydrates > Monosaccharides > Aldoses

This compound is L-Xylose.
KEGG compound C01510
Also called: L-Xylofuranose

[Cross-references]
* CAS: 609-06-3
* PubChem: 4677
* NIKKAJI: J82.126H
